Reaction: Phosphatidylcholine(16:0/18:2(9Z,12Z)) (MNXM1093722) + 2 NADH (MNXM10) + 2 Ferricytochrome b5 (MNXM726596) + O2 (MNXM735438) = Phosphatidylcholine(16:0/18:3(9Z,12Z,15Z)) (MNXM1093723) + 2 Ferrocytochrome b5 (MNXM726614) + 2 NAD(+) (MNXM8) + 2 H2O (WATER)
Not balanced or not checked.

The same reaction in each source database:
- BiGG: 2 H2O H2O + 2 Nicotinamide adenine dinucleotide + 2 Ferrocytochrome b5 + Phosphatidylcholine(16:0/18:3(9Z,12Z,15Z)) = 2 Nicotinamide adenine dinucleotide - reduced + O2 O2 + 2 Ferricytochrome b5 + Phosphatidylcholine(16:0/18:2(9Z,12Z))

Names: Omega-3 desaturase (16:0/18:3(9Z,12Z,15Z))(PC sn-2)

Source identifiers: BiGG PCW3DS_PALM_ALNA_sn2_c
MetaNetX MNXR160461
